# SPRR2B (small proline rich protein 2B)

Organism: Homo sapiens
Source: PhosphoSitePlus regulatory sites

Modified sites with a known effect (1):
- Y67 phosphorylation: SPPCQPKyPPKSK__ | domain SPRR2 | function: molecular association, regulation | process: cell cycle regulation | protein binding: USP7 (induced) | note: facilitated complex formation with USP7 and p53 degradation in response to TGF-beta1/H2O2 | PMID 29581288

UniProt: P35325
